Organism: Homo sapiens
Source: Vesiclepedia, tissue

Members (528):
1. 2, A2M, ACACA, ACADVL, ACLY, ACTA1, ACTA2, ACTBL2, ACTG1, ACTN1, ACTN4, ACTR1A, ADGRB3, ADSS1, AFP, AGR2, AGRN, AHCY, AHSG, AKR1B1, AKR1B10, AKR1B15, AKR1C1, AKR1C2, AKR1C3, AKR1D1, ALB, ALDH18A1, ALDH1A1, ALDH1A2, ALDH2, ALDH3A1, ALDH3A2, ALDOA, ALDOC, AMIGO1, ANG, ANO8, ANXA1, ANXA2, ANXA3, ANXA4, ANXA5, ANXA7, ANXA8, ANXA8L1, AP1B1, AP1G1, AP2B1, APOA1
2. APOB, APOH, APP, APRT, ARAP1, ARHGAP24, ARHGAP30, ARHGEF33, ARID4B, ASPH, ATP1A1, ATP2A1, ATP5F1A, ATP5F1B, AXDND1, B4GALT1, BASP1, BLTP1, BMP1, BRCA2, C1QBP, C1R, C1S, C3, C4B, C6orf132, CA12, CALR, CANX, CCDC171, CCDC66, CCT2, CCT3, CCT4, CCT5, CCT6A, CCT7, CCT8, CD63, CD81, CDC37, CDC6, CEP290, CFL1, CHM, CHPF2, CHRM1, CIBAR1, CKAP4, CLSTN1
3. CLTC, COCH, COL12A1, COL18A1, COL4A2, COL4A5, COL5A2, COL7A1, COMP, CORO1C, CSE1L, CTPS1, CTSB, CTSD, CTSL, CWC27, CXCL5, CYC1, DDX3X, DEFB114, DGKZ, DHX9, DKK1, DNAH10, DNAH14, DOCK11, DOCK3, DOCK4, DOCK8, DPYSL2, DSTN, DYNC1H1, DYNC1I2, ECH1, ECHS1, EEF1A1, EEF1A2, EEF1AKMT1, EEF1G, EEF2, EFEMP1, EFTUD2, EHD1, EIF2S1, EIF3F, EIF4A1, EIF5A, EML5, ENO1, EPG5
4. EPRS1, ERP44, ETFA, EVPL, EZR, F2, FABP7, FAM120B, FANCA, FASN, FAT2, FBLN1, FBN1, FBN2, FCGBP, FGF10, FHL2, FLNA, FLNB, FN1, FSCN3, FSTL4, G6PD, GANAB, GAPDH, GARS1, GC, GCN1, GCNT3, GDI2, GFPT1, GGH, GLRX3, GOT2, GPC1, GPI, GRAMD2B, GRAMD4, GSN, GSR, H1-2, H1-3, H1-6, H2AC20, H2AJ, H2AX, H2AZ1, H2BC3, H2BC5, H2BC7
5. H3-3A, H3C11, H4C4, HAVCR1, HBG1, HIC2, HM13, HMGB1, HNRNPA1, HNRNPA2B1, HNRNPA3, HNRNPAB, HNRNPC, HNRNPD, HNRNPDL, HNRNPF, HNRNPH1, HNRNPK, HNRNPM, HNRNPU, HOOK1, HSP90AA1, HSP90AB1, HSP90B1, HSPA1A, HSPA1B, HSPA4, HSPA5, HSPA6, HSPA8, HSPA9, HSPD1, HSPE1, HSPG2, HTRA1, HYOU1, IDH3A, IER5, IFIH1, IFIT1, IGF2BP2, IGFBP7, ILF2, IQGAP1, ISG15, ITGB5, ITIH2, ITK, KIF27, KMT2C
6. KPNB1, KRT1, KRT18, KRT19, KRT5, KRT7, KRT8, KRTAP5-8, LAMA5, LAMB1, LAMC1, LDHA, LDHB, LDLR, LGALS3BP, LMNA, LMNB1, LONP1, LOXL2, LRP2, LRPPRC, LTBP3, LUM, MACROH2A1, MACROH2A2, MAGI1, MAP1B, MAP4K2, MCCC2, MCM4, MDH2, MED23, METTL24, MGA, MGST1, MMP8, MRC1, MS4A7, MT-CO2, MT-ND4, MTCH2, MUC5B, MYBL1, MYH9, MYL6, MYNN, MYO7A, MYO9A, MYOF, NAMPT
7. NAP1L1, NCL, NDRG1, NDUFC1, NDUFS7, NEO1, NLN, NME1, NME2, NMT1, NOA1, NOLC1, NOM1, NONO, NOP56, NPM1, NQO1, NUMA1, OGDHL, OLA1, OLFML3, P4HB, PABPC4, PALM2AKAP2, PAPPA, PBRM1, PCBP1, PCOLCE2, PDCD6IP, PDGFD, PDIA3, PDIA6, PDXK, PFAS, PFKL, PFKP, PFN1, PGAM1, PGD, PGK1, PHB1, PHB2, PHF14, PIWIL4, PKM, PLAU, PLEC, PLG, PLOD1, PLOD2
8. PLOD3, PPIB, PPP2R1A, PRDX1, PREX2, PRKDC, PRPF19, PSAP, PSG5, PSMB1, PSMC5, PSMD1, PSMD2, PTBP1, PTGFRN, PTGS2, PTK6, PTPRF, PTPRS, PXDC1, PXDN, PYGB, QSOX1, RAB10, RABEP1, RACK1, RAN, RAPGEF6, RGPD2, RGPD8, RHOBTB3, RIF1, RIMS4, RPL4, RPL6, RPL7, RPL7A, RPLP0, RPN2, RPS4X, RPS5, RPS8, RPS9, RSL1D1, RTN4, RXYLT1, S100A10, S100A11, SARM1, SCRN3
9. SDCBP, SEPTIN9, SERPINC1, SERPINE1, SERPINE2, SERPINF2, SERPINH1, SERTAD2, SF3B1, SF3B3, SFN, SFPQ, SFRP2, SHMT2, SKIC8, SLC1A5, SLC20A1, SLC22A11, SLC25A3, SLC25A4, SLC25A5, SLC25A6, SLC2A14, SLC3A2, SMC1A, SMC3, SMG1, SMOC1, SNCAIP, SND1, SNRPD1, SNRPE, SOD2, SORCS1, SOX3, SPAM1, SPATA31H1, SPR, SPTAN1, SPTBN1, SRCIN1, SRPX, SRSF7, STC2, STOML2, STRBP, STRN3, SUOX, SUPT16H, SUPT6H
10. SURF4, SVEP1, SYNJ1, TAF7L, TAGLN2, TDRD6, TEP1, TFAP4, TGFB1, TGFBI, TGM2, THBS1, TIMP1, TKT, TLN1, TM4SF1, TMED2, TNPO1, TOMM40, TOP2A, TPI1, TPM3, TPP1, TPR, TRAP1, TSG101, TSGA10, TSKU, TSPAN4, TUBA1A, TUBA4A, TUBB, TUBB3, TUBB4A, TUBB4B, TUBB8, TUBG1, TUFM, TXN, TXNRD1, U2AF2, UACA, UBA2, UBB, UBR5, UGDH, UGGT1, UNC13A, UQCRC1, UQCRC2
11. USP31, USP54, USP7, VARS1, VCAN, VCL, VCP, VDAC1, VDAC2, VIM, VPS16, VPS35, VPS4A, VTN, WIPF3, XPO7, XRCC5, XRCC6, YWHAE, YWHAQ, YWHAZ, ZMYND8, ZNF320, ZNF345, ZNF608, ZNF613, ZNF786, ZNG1B

Category: Retinal pigment epithelial cells